Regulon: BirA regulon
Species: Hahella chejuensis KCTC 2396
Database: RegPrecise 3
Biological process: Biotin biosynthesis
Effector: Biotin
Regulator family: BirA
Regulator locus tag: HCH_06234
Regulog: BirA - Oceanospirillales/Alteromonadales
Regulator type: Transcription factor
Regulation mode: repressor
Size: 6 genes in 2 operons
Method: comparative genomics reconstruction; positions are relative to the first gene's start codon

Regulated operons:
- COG1040. Site: CTGTCAACC-(14)-GGTTAACAG at 30 (score 8.1). Genes: COG1040 (HCH_05372): Competence protein F homolog, phosphoribosyltransferase domain.
- bioB-bioF-bioH-bioC-bioD. Site: CTGTTAACC-(14)-GGTTGACAG at -164 (score 8.1). Genes: bioB (HCH_05371): Biotin synthase (EC 2.8.1.6); bioF (HCH_05370): 8-amino-7-oxononanoate synthase (EC 2.3.1.47); bioH (HCH_05369): Biotin synthesis protein BioH; bioC (HCH_05368): Biotin synthesis protein BioC; bioD (HCH_05366): Dethiobiotin synthetase (EC 6.3.3.3).
